Pathway figure: Mettl14 mediates the inflammatory response of macrophages in atherosclerosis through the NFKB/IL-6 signaling pathway
Paper: Mettl14 mediates the inflammatory response of macrophages in atherosclerosis through the NF-κB/IL-6 signaling pathway. Yang Zheng, et al. Cell Mol Life Sci. 2022;79(6):311. PMC9124663, F7

Caption: Graphical abstract of Mettl14 regulation of the development of atherosclerosis via the Myd88/IL-6 signaling pathway in macrophages
